Pathway figure: Selected mechanisms of action of SMYD3 as an oncogenic driver
Paper: SMYD3: a regulator of epigenetic and signaling pathways in cancer. Benjamin J. Bernard, et al. Clin Epigenetics. 2021;13:45. PMC7912509, F1

Caption: Selected mechanisms of action of SMYD3 as an oncogenic driver. a Histone-mediated mechanisms. (i) SMYD3 tri-methylates H3K4, with HSP90A enhancing its enzymatic activity. (ii) SMYD3 tri-methylates H4K20. In ovarian cancer cells, CDKN2A is repressed via SMYD3-mediated H4K20 tri-methylation. b Non-Histone-mediated mechanisms. (i) SMYD3 methylates vascular endothelial growth factor receptor 1 (VEGFR1) at lysine 831 and enhances its kinase activity. (ii) SMYD3 methylates mitogen-activated protein kinase kinase kinase 2 (MAP3K2) at lysine 260, preventing its dephosphorylation by protein phosphatase 2 (PP2A) and activating the MAP kinase pathway. (iii) SMYD3 methylates v-Akt murine thymoma viral oncogene homolog 1 (AKT1) at lysine 14 and increases its phosphorylation and activation. (iv) SMYD3 acts as a co-activator of the estrogen receptor (ER), increasing the transcription of ER-mediated downstream genes. (v) SMYD3 methylates human epidermal growth factor receptor 2 (HER2) at lysine 175, enhancing HER2 homodimerization and autophosphorylation
